Organism: Symbiobacterium thermophilum (strain DSM 24528 / JCM 14929 / IAM 14863 / T)

Sub-pathway: 4-methyl-5-(2-phosphoethyl)-thiazole from 5-(2-hydroxyethyl)-4-methylthiazole
Step 1 of 1: Thiamine biosynthesis bifunctional protein ThiM/ThiE, gene thiM/thiE (STH157), UniProt Q67T51, EC 2.7.1.50, 2.5.1.3
  5-(2-hydroxyethyl)-4-methylthiazole + ATP = 4-methyl-5-(2-phosphooxyethyl)-thiazole + ADP + H(+) [RHEA:24212]
  2-[(2R,5Z)-2-carboxy-4-methylthiazol-5(2H)-ylidene]ethyl phosphate + 4-amino-2-methyl-5-(diphosphooxymethyl)pyrimidine + 2 H(+) = thiamine phosphate + CO2 + diphosphate [RHEA:47844]
  2-(2-carboxy-4-methylthiazol-5-yl)ethyl phosphate + 4-amino-2-methyl-5-(diphosphooxymethyl)pyrimidine + 2 H(+) = thiamine phosphate + CO2 + diphosphate [RHEA:47848]
  4-methyl-5-(2-phosphooxyethyl)-thiazole + 4-amino-2-methyl-5-(diphosphooxymethyl)pyrimidine + H(+) = thiamine phosphate + diphosphate [RHEA:22328]
  Cofactors: Mg(2+)
  Function: Condenses 4-methyl-5-(beta-hydroxyethyl)thiazole monophosphate (THZ-P) and 2-methyl-4-amino-5-hydroxymethyl pyrimidine pyrophosphate (HMP-PP) to form thiamine monophosphate (TMP).

Sub-pathway: thiamine phosphate from 4-amino-2-methyl-5-diphosphomethylpyrimidine and 4-methyl-5-(2-phosphoethyl)-thiazole
Step 1 of 1: Thiamine biosynthesis bifunctional protein ThiM/ThiE, gene thiM/thiE (STH157), UniProt Q67T51, EC 2.7.1.50, 2.5.1.3
  5-(2-hydroxyethyl)-4-methylthiazole + ATP = 4-methyl-5-(2-phosphooxyethyl)-thiazole + ADP + H(+) [RHEA:24212]
  2-[(2R,5Z)-2-carboxy-4-methylthiazol-5(2H)-ylidene]ethyl phosphate + 4-amino-2-methyl-5-(diphosphooxymethyl)pyrimidine + 2 H(+) = thiamine phosphate + CO2 + diphosphate [RHEA:47844]
  2-(2-carboxy-4-methylthiazol-5-yl)ethyl phosphate + 4-amino-2-methyl-5-(diphosphooxymethyl)pyrimidine + 2 H(+) = thiamine phosphate + CO2 + diphosphate [RHEA:47848]
  4-methyl-5-(2-phosphooxyethyl)-thiazole + 4-amino-2-methyl-5-(diphosphooxymethyl)pyrimidine + H(+) = thiamine phosphate + diphosphate [RHEA:22328]
  Cofactors: Mg(2+)

Pathway: thiamine diphosphate biosynthesis (cofactor biosynthesis) in Symbiobacterium thermophilum (strain DSM 24528 / JCM 14929 / IAM 14863 / T).
